A compound

Properties
Sequence: Glu Lys Met Ile Gly
Type: Peptide
Organism: Bacillus subtilis [BSU:BSU40310]

Pathways
Quorum sensing (map02024)

The compound described above: PhrG pentapeptide
KEGG compound C21235

Cross-references
PubChem: 316933516
